Th0 module (part 2 of 2)
AsthmaMap. Organism: Homo sapiens.

341. IL-12-induced IFN-gamma production [Th0:cytosol] -> IFNG [Th0:cytosol]
342. IL-12-induced IFN-gamma production [Th0:cytosol] -> JNK(MAPK8-10) [Th0:cytosol]
343. IL-12-induced IFN-gamma production [Th0:cytosol] -> GADD45B [Th0:cytosol]
344. IL-12-induced IFN-gamma production [Th0:cytosol] -> GADD45G [Th0:cytosol]
345. GADD45G [Th0:cytosol] -> MAP3K4 [Th0:cytosol]
346. LCK [Th0:cytosol] -> LCK [Th0:cytosol]
347. LCK [Th0:cytosol] -> IL2RB;IL2RG; IL15RA [Th0:cytosol]
348. LCK [Th0:cytosol] -> SHC1 [Th0:cytosol]
349. LCK [Th0:cytosol] -> ZAP70 [Th0:cytosol]
350. LCK [Th0:cytosol] -> CD247;CD3D; CD3E;CD3G [Th0:cytosol]
351. IL2RB;IL2RG; IL15RA [Th0:cytosol] -> PTK2 [Th0:cytosol]
352. IL2RB;IL2RG; IL15RA [Th0:cytosol] -> IL15 [Th0:extracellular]
353. IL2RB;IL2RG; IL15RA [Th0:cytosol] -> RAC3 [Th0:cytosol]
354. IL2RB;IL2RG; IL15RA [Th0:cytosol] -> SHC1 [Th0:cytosol]
355. IL2RB;IL2RG; IL15RA [Th0:cytosol] -> SYK [Th0:cytosol]
356. IL2RB;IL2RG; IL15RA [Th0:cytosol] -> TRAF2 [Th0:cytosol]
357. IL2RB;IL2RG; IL15RA [Th0:cytosol] -> AXL [Th0:cytosol]
358. IL15 [Th0:extracellular] -> IL2RB;IL2RG; IL15RA [Th0:cytosol]
359. IL15 [Th0:extracellular] -> IL2RG;IL15RA; IL4R;IL2RB [Th0:extracellular]
360. IL2RG;IL15RA; IL4R;IL2RB [Th0:extracellular] -> IL15 [Th0:extracellular]
361. IL2RG;IL15RA; IL4R;IL2RB [Th0:extracellular] -> JAK1 [Th0:nucleus]
362. IL2RG;IL15RA; IL4R;IL2RB [Th0:extracellular] -> JAK2 [Th0:nucleus]
363. IL2RG;IL15RA; IL4R;IL2RB [Th0:extracellular] -> JAK3 [Th0:nucleus]
364. IL2RG;IL15RA; IL4R;IL2RB [Th0:extracellular] -> SYK [Th0:nucleus]
365. IL2RG;IL15RA; IL4R;IL2RB [Th0:extracellular] -> TYK2 [Th0:nucleus]
366. IL2RG;IL15RA; IL4R;IL2RB [Th0:extracellular] -> IRS1 [Th0:cytosol]
367. IL2RG;IL15RA; IL4R;IL2RB [Th0:extracellular] -> IRS2 [Th0:cytosol]
368. IL2RG;IL15RA; IL4R;IL2RB [Th0:extracellular] -> JAK1 [Th0:cytosol]
369. IL2RG;IL15RA; IL4R;IL2RB [Th0:extracellular] -> JAK3 [Th0:cytosol]
370. IL2RG;IL15RA; IL4R;IL2RB [Th0:extracellular] -> SHC1 [Th0:cytosol]
371. JAK1 [Th0:nucleus] -> STAT2 [Th0:cytosol]
372. JAK1 [Th0:nucleus] -> STAT3 [Th0:nucleus]
373. JAK1 [Th0:nucleus] -> STAT5B;STAT5A [Th0:cytosol]
374. JAK1 [Th0:nucleus] -> STAT6 [Th0:nucleus]
375. STAT2 [Th0:cytosol] -> BCL2 [Th0:cytosol]
376. BCL2 [Th0:cytosol] -> Anti-apoptosis [Th0:cytosol]
377. STAT5B;STAT5A [Th0:cytosol] -> T cell proliferation [Th0:cytosol]
378. STAT5B;STAT5A [Th0:cytosol] -> SOCS3 [Th0:cytosol]
379. STAT5B;STAT5A [Th0:cytosol] -> MYC [Th0:nucleus]
380. STAT5B;STAT5A [Th0:cytosol] -> T cell growth [Th0:nucleus]
381. STAT5B;STAT5A [Th0:cytosol] -> BCL2 [Th0:cytosol]
382. STAT5B;STAT5A [Th0:cytosol] -> BCL2L1 [Th0:cytosol]
383. STAT5B;STAT5A [Th0:cytosol] -> IL4 [Th0:cytosol]
384. BCL2L1 [Th0:cytosol] -> Anti-apoptosis [Th0:cytosol]
385. BCL2L1 [Th0:cytosol] -> Apoptosis [Th0:cytosol]
386. IL4 [Th0:cytosol] -> IL-4 signaling pathway [Th0:cytosol]
387. IL-4 signaling pathway [Th0:cytosol] -> Th2 cell differentiation [Th0:cytosol]
388. STAT6 [Th0:nucleus] -> ARG1 [Th0:cytosol]
389. STAT6 [Th0:nucleus] -> CCL17 [Th0:cytosol]
390. STAT6 [Th0:nucleus] -> CCL2 [Th0:cytosol]
391. STAT6 [Th0:nucleus] -> CCL23 [Th0:cytosol]
392. STAT6 [Th0:nucleus] -> FCER2 [Th0:cytosol]
393. STAT6 [Th0:nucleus] -> COL1A2 [Th0:cytosol]
394. STAT6 [Th0:nucleus] -> Chitinase 3L3 [Th0:cytosol]
395. STAT6 [Th0:nucleus] -> CCL11 [Th0:cytosol]
396. STAT6 [Th0:nucleus] -> CCL26 [Th0:cytosol]
397. STAT6 [Th0:nucleus] -> FOXJ1 [Th0:cytosol]
398. STAT6 [Th0:nucleus] -> HSD3B1 [Th0:cytosol]
399. STAT6 [Th0:nucleus] -> IGHE [Th0:cytosol]
400. STAT6 [Th0:nucleus] -> IGHG4 [Th0:cytosol]
401. STAT6 [Th0:nucleus] -> IL13RA2 [Th0:membrane]
402. STAT6 [Th0:nucleus] -> IL1RN [Th0:cytosol]
403. STAT6 [Th0:nucleus] -> RETNLB [Th0:cytosol]
404. STAT6 [Th0:nucleus] -> SERPINB3 [Th0:cytosol]
405. STAT6 [Th0:nucleus] -> SERPINB4 [Th0:cytosol]
406. STAT6 [Th0:nucleus] -> SOCS1 [Th0:nucleus]
407. STAT6 [Th0:nucleus] -> SPRR2B [Th0:cytosol]
408. STAT6 [Th0:nucleus] -> SCGB3A1 [Th0:cytosol]
409. STAT6 [Th0:nucleus] -> BCL2L1 [Th0:cytosol]
410. STAT6 [Th0:nucleus] -> IL4 [Th0:cytosol]
411. STAT6 [Th0:nucleus] -> GATA3 [Th0:nucleus]
412. STAT6 [Th0:nucleus] -> IGHG1 [Th0:cytosol]
413. STAT6 [Th0:nucleus] -> SOCS1 [Th0:cytosol]
414. STAT6 [Th0:nucleus] -> IL2RG; IL4R; IL13RA1 [Th0:membrane]
415. ARG1 [Th0:cytosol] -> L-Ornithine [Th0:cytosol]
416. ARG1 [Th0:cytosol] -> Urea [Th0:cytosol]
417. L-Ornithine [Th0:cytosol] -> HCO(,3)('-) [Th0:cytosol]
418. L-Ornithine [Th0:cytosol] -> Putrescine [Th0:cytosol]
419. CCL17 [Th0:cytosol] -> Inflammation [Th0:cytosol]
420. CCL23 [Th0:cytosol] -> Inflammation [Th0:cytosol]
421. FCER2 [Th0:cytosol] -> Inflammation [Th0:cytosol]
422. CCL11 [Th0:cytosol] -> Inflammation [Th0:cytosol]
423. CCL26 [Th0:cytosol] -> Inflammation [Th0:cytosol]
424. HSD3B1 [Th0:cytosol] -> Steroid Hormone synthesis [Th0:cytosol]
425. IGHG4 [Th0:cytosol] -> Inflammation [Th0:cytosol]
426. IL13RA2 [Th0:membrane] -> IL13 [Th0:extracellular]
427. IL13 [Th0:extracellular] -> IL2RG; IL4R; IL13RA1 [Th0:membrane]
428. IL13 [Th0:extracellular] -> NOS2 [Th0:cytosol]
429. IL13 [Th0:extracellular] -> ODC1 [Th0:nucleus]
430. IL2RG; IL4R; IL13RA1 [Th0:membrane] -> JAK1 [Th0:cytosol]
431. IL2RG; IL4R; IL13RA1 [Th0:membrane] -> JAK2 [Th0:cytosol]
432. IL2RG; IL4R; IL13RA1 [Th0:membrane] -> TYK2 [Th0:cytosol]
433. IL2RG; IL4R; IL13RA1 [Th0:membrane] -> PTPN11 [Th0:cytosol]
434. IL2RG; IL4R; IL13RA1 [Th0:membrane] -> JAK3 [Th0:cytosol]
435. IL2RG; IL4R; IL13RA1 [Th0:membrane] -> SHC1 [Th0:cytosol]
436. IL2RG; IL4R; IL13RA1 [Th0:membrane] -> FES [Th0:cytosol]
437. JAK3 [Th0:cytosol] -> IRS1 [Th0:cytosol]
438. JAK3 [Th0:cytosol] -> IRS2 [Th0:cytosol]
439. JAK3 [Th0:cytosol] -> JAK1 [Th0:cytosol]
440. FES [Th0:cytosol] -> PIK3R2;PIK3R1; PIK3R3 [Th0:cytosol]
441. NOS2 [Th0:cytosol] -> L-Citrulline [Th0:cytosol]
442. NOS2 [Th0:cytosol] -> NO [Th0:cytosol]
443. NOS2 [Th0:cytosol] -> No synthesis and signaling [Th0:cytosol]
444. NOS2 [Th0:cytosol] -> Immune response [Th0:cytosol]
445. NO [Th0:cytosol] -> TYK2 [Th0:cytosol]
446. No synthesis and signaling [Th0:cytosol] -> Inhibition of NO mediated signal transduction [Th0:cytosol]
447. IL1RN [Th0:cytosol] -> Inflammation [Th0:cytosol]
448. RETNLB [Th0:cytosol] -> Myofibroblast differentiation [Th0:cytosol]
449. SERPINB3 [Th0:cytosol] -> Inflammation [Th0:cytosol]
450. SERPINB4 [Th0:cytosol] -> Inflammation [Th0:cytosol]
451. SOCS1 [Th0:nucleus] -> JAK1 [Th0:cytosol]
452. SOCS1 [Th0:nucleus] -> JAK2 [Th0:cytosol]
453. SOCS1 [Th0:nucleus] -> TYK2 [Th0:cytosol]
454. SPRR2B [Th0:cytosol] -> Inflammation [Th0:cytosol]
455. SCGB3A1 [Th0:cytosol] -> Inflammation [Th0:cytosol]
456. JAK2 [Th0:nucleus] -> STAT3 [Th0:nucleus]
457. JAK2 [Th0:nucleus] -> STAT5B;STAT5A [Th0:cytosol]
458. JAK2 [Th0:nucleus] -> STAT6 [Th0:nucleus]
459. JAK3 [Th0:nucleus] -> STAT3 [Th0:nucleus]
460. JAK3 [Th0:nucleus] -> STAT5B;STAT5A [Th0:cytosol]
461. SYK [Th0:nucleus] -> IL2RG;IL15RA; IL4R;IL2RB [Th0:extracellular]
462. SYK [Th0:nucleus] -> STAT3 [Th0:nucleus]
463. SYK [Th0:nucleus] -> STAT5B;STAT5A [Th0:cytosol]
464. TYK2 [Th0:nucleus] -> JAK2 [Th0:nucleus]
465. SYK [Th0:cytosol] -> IL2RB;IL2RG; IL15RA [Th0:cytosol]
466. SYK [Th0:cytosol] -> PLCG1 [Th0:cytosol]
467. TRAF2 [Th0:cytosol] -> MAP3K14 [Th0:cytosol]
468. MAP3K14 [Th0:cytosol] -> CHUK;IKBKB [Th0:cytosol]
469. AXL [Th0:cytosol] -> PIK3R2;PIK3R1; PIK3R3 [Th0:cytosol]
470. CD247;CD3D; CD3E;CD3G [Th0:cytosol] -> GADD45G [Th0:cytosol]
471. CD247;CD3D; CD3E;CD3G [Th0:cytosol] -> CARD11 [Th0:cytosol]
472. CD247;CD3D; CD3E;CD3G [Th0:cytosol] -> ZAP70 [Th0:cytosol]
473. CARD11 [Th0:cytosol] -> BCL10 [Th0:cytosol]
474. BCL10 [Th0:cytosol] -> UBE2N [Th0:cytosol]
475. BCL10 [Th0:cytosol] -> MALT1 [Th0:cytosol]
476. UBE2N [Th0:cytosol] -> MALT1 [Th0:cytosol]
477. UBE2N [Th0:cytosol] -> UBB;UBC [Th0:cytosol]
478. MALT1 [Th0:cytosol] -> IKBKG [Th0:cytosol]
479. MALT1 [Th0:cytosol] -> UBB;UBC [Th0:cytosol]
480. IKBKG [Th0:cytosol] -> CHUK;IKBKB [Th0:cytosol]
481. UBB;UBC [Th0:cytosol] -> STAT4 [Th0:nucleus]
482. UBB;UBC [Th0:cytosol] -> JAK2 [Th0:cytosol]
483. UBB;UBC [Th0:cytosol] -> IKBKG [Th0:cytosol]
484. IL18R1 [Th0:cytosol] -> T-helper 1 cell differentiation [Th0:cytosol]
485. IRF1 [Th0:cytosol] -> T-helper 1 cell differentiation [Th0:cytosol]
486. IRF4 [Th0:cytosol] -> T-helper 1 cell differentiation [Th0:cytosol]
487. PRF1 [Th0:cytosol] -> Natural killer cell mediated cytotoxicity [Th0:cytosol]
488. ETV5 [Th0:nucleus] -> IFNG [Th0:cytosol]
489. ETV5 [Th0:nucleus] -> IFNG [Th0:nucleus]
490. TBX21 [Th0:nucleus] -> IFNG [Th0:cytosol]
491. TBX21 [Th0:nucleus] -> IFNG [Th0:nucleus]
492. TBX21 [Th0:nucleus] -> RUNX3 [Th0:nucleus]
493. RUNX3 [Th0:nucleus] -> IFNG [Th0:nucleus]
494. MAPK11;MAPK12; MAPK13;MAPK14 [Th0:nucleus] -> NCF1 [Th0:cytosol]
495. MAPK11;MAPK12; MAPK13;MAPK14 [Th0:nucleus] -> RELA;REL; NFKB1;RELB; NFKB2 [Th0:nucleus]
496. NCF1 [Th0:cytosol] -> CYBA [Th0:cytosol]
497. CYBA [Th0:cytosol] -> Oxidative burst [Th0:cytosol]
498. MAP2K3 [Th0:cytosol] -> MAPK14;MAPK11; MAPK13;MAPK12 [Th0:cytosol]
499. MAP2K3 [Th0:cytosol] -> MAPK11;MAPK12; MAPK13;MAPK14 [Th0:nucleus]
500. FASLG [Th0:cytosol] -> FAS signaling cascades [Th0:cytosol]
501. FAS signaling cascades [Th0:cytosol] -> Cytotoxicity [Th0:cytosol]
502. FN1 [Th0:cytosol] -> Fibronectin-binding integrins in cell motility [Th0:cytosol]
503. Fibronectin-binding integrins in cell motility [Th0:cytosol] -> Adhesion [Th0:cytosol]
504. IL1B [Th0:cytosol] -> IL-1 signaling pathway [Th0:cytosol]
505. IL-1 signaling pathway [Th0:cytosol] -> Immune response [Th0:cytosol]
506. TNF [Th0:cytosol] -> Inhibitory action of Lipoxins on pro-inflammatory [Th0:cytosol]
507. IKBKAP [Th0:cytosol] -> MAP3K14 [Th0:cytosol]
508. PRKCA [Th0:cytosol] -> AFAP1 [Th0:cytosol]
509. PRKCA [Th0:cytosol] -> SRC [Th0:cytosol]
510. AFAP1 [Th0:cytosol] -> SRC [Th0:cytosol]
511. SRC [Th0:cytosol] -> STAT1;STAT2; IRF9 [Th0:nucleus]
512. SRC [Th0:cytosol] -> HRAS [Th0:cytosol]
513. SRC [Th0:cytosol] -> PIK3R2;PIK3R1; PIK3R3 [Th0:cytosol]
514. PRKCE [Th0:cytosol] -> Tenascin-C [Th0:cytosol]
515. EIF2AK2 [Th0:cytosol] -> Regulation of EIF2 activity [Th0:cytosol]
516. Regulation of EIF2 activity [Th0:cytosol] -> Regulation of translation [Th0:cytosol]
517. SMAD7 [Th0:nucleus] -> TGF-beta receptor signaling [Th0:cytosol]
518. CDKN1A [Th0:cytosol] -> ATM/ART regulation of G1/S checkpoint [Th0:cytosol]
519. MAP2K7 [Th0:cytosol] -> MAPK10;MAPK8; MAPK9 [Th0:cytosol]
520. PAK1 [Th0:cytosol] -> Regulation of actin cytoskeleton by Rho GTPases [Th0:cytosol]
521. PAK1 [Th0:cytosol] -> MAPK14;MAPK11; MAPK13;MAPK12 [Th0:cytosol]
522. Regulation of actin cytoskeleton by Rho GTPases [Th0:cytosol] -> Cytoskeleton remodeling [Th0:cytosol]
523. PIP5K1A;PIP5K1B; PIP5K1C [Th0:cytosol] -> PtdIns(4,5)P2 [Th0:cytosol]
524. PtdIns(4,5)P2 [Th0:cytosol] -> 1,2-Diacyglycerol [Th0:cytosol]
525. PtdIns(4,5)P2 [Th0:cytosol] -> IP3 [Th0:cytosol]
526. PtdIns(4,5)P2 [Th0:cytosol] -> PtdIns(3,4,5)P3 [Th0:cytosol]
527. NCF2 [Th0:cytosol] -> CYBA [Th0:cytosol]
528. Antigen presentation by MHC class II [Th0:extracellular] -> TRAC;TRAJ18;TRAV24; TRB;TRBV11-1;TRBV11-2; TRBV11-3;TRBV17 [Th0:membrane]
529. MMP8 [Th0:extracellular] -> IL13RA2 [Th0:membrane]
530. IL1A [Th0:extracellular] -> IL1R1 [Th0:membrane]
531. IL1R1 [Th0:membrane] -> TRAF6 [Th0:cytosol]
532. IL1R1 [Th0:membrane] -> IRAK2;IRAK1 [Th0:cytosol]
533. TRAF6 [Th0:cytosol] -> MAP3K14 [Th0:cytosol]
534. TRAF6 [Th0:cytosol] -> TAB2 [Th0:cytosol]
535. TRAF6 [Th0:cytosol] -> MAP3K7 [Th0:cytosol]
536. TRAF6 [Th0:cytosol] -> SRC [Th0:cytosol]
537. TRAF6 [Th0:cytosol] -> ECSIT [Th0:cytosol]
538. TAB2 [Th0:cytosol] -> TAB1 [Th0:cytosol]
539. TAB2 [Th0:cytosol] -> MAP3K7 [Th0:cytosol]
540. TAB1 [Th0:cytosol] -> MAP3K7 [Th0:cytosol]
541. MAP3K7 [Th0:cytosol] -> MAP2K3 [Th0:cytosol]
542. MAP3K7 [Th0:cytosol] -> MAP2K6 [Th0:cytosol]
543. MAP3K7 [Th0:cytosol] -> CHUK;IKBKB [Th0:cytosol]
544. ECSIT [Th0:cytosol] -> MAP3K1 [Th0:cytosol]
545. IRAK2;IRAK1 [Th0:cytosol] -> TRAF6 [Th0:cytosol]
546. IL12A; IL12B [Th0:extracellular] -> IL-12-induced IFN-gamma production [Th0:cytosol]
547. IL12A; IL12B [Th0:extracellular] -> IL12RB2; IL12RB1 [Th0:membrane]
548. IL12A; IL12B [Th0:extracellular] -> GADD45B [Th0:cytosol]
549. IL12A; IL12B [Th0:extracellular] -> GADD45G [Th0:cytosol]
550. IL12A; IL12B [Th0:extracellular] -> NOS2 [Th0:cytosol]
551. IFNG [Th0:extracellular] -> IFNGR1; IFNGR2 [Th0:membrane]
552. IFNGR1; IFNGR2 [Th0:membrane] -> STAT1;STAT2; IRF9 [Th0:nucleus]
553. IFNGR1; IFNGR2 [Th0:membrane] -> JAK1 [Th0:cytosol]
554. IFNGR1; IFNGR2 [Th0:membrane] -> JAK2 [Th0:cytosol]
555. IFNGR1; IFNGR2 [Th0:membrane] -> MAP3K1 [Th0:cytosol]
556. IFNGR1; IFNGR2 [Th0:membrane] -> CBL [Th0:cytosol]
557. CBL [Th0:cytosol] -> CRKL [Th0:cytosol]
558. CBL [Th0:cytosol] -> PIK3R2;PIK3R1; PIK3R3 [Th0:cytosol]
559. CRKL [Th0:cytosol] -> RAPGEF1 [Th0:cytosol]
560. RAPGEF1 [Th0:cytosol] -> RAP1A [Th0:cytosol]
561. RAP1A [Th0:cytosol] -> Inhibition of cell proliferation [Th0:cytosol]
562. EBI3;IL27 [Th0:extracellular] -> IL2 activation and signaling pathway [Th0:extracellular]
563. EBI3;IL27 [Th0:extracellular] -> IL27RA;IL6R; IL6ST [Th0:membrane]
564. IL4 [Th0:extracellular] -> IL2RG;IL15RA; IL4R;IL2RB [Th0:extracellular]
565. IL4 [Th0:extracellular] -> IL2RG; IL4R; IL13RA1 [Th0:membrane]
566. CD4 [Th0:membrane] -> LCK [Th0:cytosol]
567. CD4 [Th0:membrane] -> HLA-DMA;HLA-DMB;HLA-DOA; HLA-DOB;HLA-DPA1;HLA-DPB1; HLA-DPB2;HLA-DQA1;HLA-DQA2; HLA-DQB1;HLA-DQB2;HLA-DQB3; HLA-DRA;HLA-DRB1;HLA-DRB3; HLA-DRB4;HLA-DRB5;LOC100509457 [Th0:membrane]
568. HLA-DMA;HLA-DMB;HLA-DOA; HLA-DOB;HLA-DPA1;HLA-DPB1; HLA-DPB2;HLA-DQA1;HLA-DQA2; HLA-DQB1;HLA-DQB2;HLA-DQB3; HLA-DRA;HLA-DRB1;HLA-DRB3; HLA-DRB4;HLA-DRB5;LOC100509457 [Th0:membrane] -> TRAC;TRAJ18;TRAV24; TRB;TRBV11-1;TRBV11-2; TRBV11-3;TRBV17 [Th0:membrane]
569. Th1 cell differentiation [Th0:membrane] -> IL-12-induced IFN-gamma production [Th0:extracellular]
570. IL-12-induced IFN-gamma production [Th0:extracellular] -> IL18 [Th0:extracellular]
571. IL18 [Th0:extracellular] -> GADD45G [Th0:cytosol]
572. IL18 [Th0:extracellular] -> IL18R1 [Th0:membrane]
573. IL18 [Th0:extracellular] -> IL-12-induced IFN-gamma production [Th0:cytosol]
574. IL18 [Th0:extracellular] -> NFKBIZ [Th0:cytosol]
575. IL18 [Th0:extracellular] -> BCL2 [Th0:mitochondria]
576. IL18 [Th0:extracellular] -> PTGS2 [Th0:cytosol]
577. IL18 [Th0:extracellular] -> IL18R1 [Th0:extracellular]
578. IL18 [Th0:extracellular] -> NOS2 [Th0:cytosol]
579. IL18 [Th0:extracellular] -> BCL2L1 [Th0:cytosol]
580. IL18R1 [Th0:membrane] -> IRAK2;IRAK1 [Th0:cytosol]
581. NFKBIZ [Th0:cytosol] -> IFNG [Th0:nucleus]
582. PTGS2 [Th0:cytosol] -> Immune response [Th0:cytosol]
583. IL18R1 [Th0:extracellular] -> IL18RAP [Th0:membrane]
584. IL18R1 [Th0:extracellular] -> MYD88 [Th0:cytosol]
585. IL18R1 [Th0:extracellular] -> TICAM2 [Th0:cytosol]
586. IL18RAP [Th0:membrane] -> RAC1 [Th0:cytosol]
587. IL18RAP [Th0:membrane] -> TICAM2 [Th0:cytosol]
588. TICAM2 [Th0:cytosol] -> MYD88 [Th0:cytosol]
589. MYD88 [Th0:cytosol] -> IRAK4 [Th0:cytosol]
590. IRAK4 [Th0:cytosol] -> IRAK2;IRAK1 [Th0:cytosol]
591. IL1RAP [Th0:membrane] -> IL1R1 [Th0:membrane]
592. ADAM17 [Th0:membrane] -> IL2RB;IL2RG; IL15RA [Th0:cytosol]
593. ADAM17 [Th0:membrane] -> IL27RA;IL6R; IL6ST [Th0:membrane]
594. ADAM10 [Th0:membrane] -> IL27RA;IL6R; IL6ST [Th0:membrane]
595. CD80 [Th0:membrane] -> CD28 [Th0:membrane]
596. CD86 [Th0:membrane] -> CD28 [Th0:membrane]
597. JUND [Th0:cytosol] -> IL6 [Th0:extracellular]
598. SOCS5 [Th0:cytosol] -> IL2RG; IL4R; IL13RA1 [Th0:membrane]
599. UBE2V2 [Th0:cytosol] -> UBE2N [Th0:cytosol]
600. PDLIM2 [Th0:cytosol] -> STAT4 [Th0:nucleus]
601. PDLIM2 [Th0:cytosol] -> UBB;UBC [Th0:cytosol]
602. IL12A;IL12B [Th0:cytosol] -> NFKBIZ [Th0:cytosol]
603. IL12A;IL12B [Th0:cytosol] -> IL12RB2; IL12RB1 [Th0:membrane]
604. IL12A;IL12B [Th0:cytosol] -> NOS2 [Th0:cytosol]
605. Glucocorticoid signaling [Th0:cytosol] -> NR3C1 [Th0:nucleus]
606. NR3C1 [Th0:nucleus] -> IL6 [Th0:extracellular]
607. MIF-mediated glucocorticoid regulation [Th0:cytosol] -> NR3C1 [Th0:nucleus]
608. TLR2 and TLR4 signaling [Th0:cytosol] -> RELA;REL; NFKB1;RELB; NFKB2 [Th0:nucleus]
609. IL-6 and IL-1 signaling [Th0:cytosol] -> CEBPB [Th0:nucleus]
610. IL-6 and IL-1 signaling [Th0:cytosol] -> RELA;REL; NFKB1;RELB; NFKB2 [Th0:nucleus]
611. IFN gamma signaling [Th0:cytosol] -> CEBPB [Th0:nucleus]
612. TNF-alpha signaling [Th0:cytosol] -> RELA;REL; NFKB1;RELB; NFKB2 [Th0:nucleus]
613. TLR5, TLR7, TLR8 and TLR8 singaling [Th0:cytosol] -> RELA;REL; NFKB1;RELB; NFKB2 [Th0:nucleus]
614. FANCC [Th0:cytosol] -> STAT1;STAT2; IRF9 [Th0:nucleus]
615. PTPN6 [Th0:cytosol] -> STAT6 [Th0:nucleus]
616. IL-1 signaling [Th0:cytosol] -> NFKB1;NFKB2; REL;RELA;RELB [Th0:cytosol]
617. IL-1 signaling [Th0:cytosol] -> FOS;ATF2;FOSB; JUN;FOSL1;JUND; FOSL2;JUNB [Th0:nucleus]
618. PIAS2 [Th0:cytosol] -> STAT4 [Th0:nucleus]
619. CREB1 [Th0:nucleus] -> IL6 [Th0:extracellular]
620. CEBPD [Th0:nucleus] -> IL6 [Th0:extracellular]
621. MAPK10;MAPK8; MAPK9 [Th0:nucleus] -> FOS;ATF2;FOSB; JUN;FOSL1;JUND; FOSL2;JUNB [Th0:nucleus]
622. EP300 [Th0:nucleus] -> STAT1;STAT2; IRF9 [Th0:nucleus]
623. MCM5 [Th0:nucleus] -> STAT1;STAT2; IRF9 [Th0:nucleus]
624. CREBBP [Th0:nucleus] -> STAT1;STAT2; IRF9 [Th0:nucleus]
625. BRCA1 [Th0:nucleus] -> STAT1;STAT2; IRF9 [Th0:nucleus]
626. L-Arginine [Th0:cytosol] -> L-Citrulline [Th0:cytosol]
627. L-Arginine [Th0:cytosol] -> NO [Th0:cytosol]
628. L-Arginine [Th0:cytosol] -> L-Ornithine [Th0:cytosol]
629. L-Arginine [Th0:cytosol] -> Urea [Th0:cytosol]
630. PDLIM2 [Th0:nucleus] -> STAT4 [Th0:nucleus]
631. PDLIM2 [Th0:nucleus] -> UBB;UBC [Th0:cytosol]
632. O(,2) [Th0:cytosol] -> L-Citrulline [Th0:cytosol]
633. O(,2) [Th0:cytosol] -> NO [Th0:cytosol]
634. IL-1 alpha [Th0:cytosol] -> IL-1 signaling pathway [Th0:cytosol]
635. MYC [Th0:cytosol] -> CD4-positive T cell proliferation [Th0:cytosol]
636. FYN [Th0:cytosol] -> CD28 [Th0:membrane]
637. FYN [Th0:cytosol] -> VAV1 [Th0:cytosol]
638. CCND3 [Th0:cytosol] -> T cell proliferation [Th0:cytosol]
639. Phosphatidylinositol 4-phosphate [Th0:cytosol] -> PtdIns(4,5)P2 [Th0:cytosol]
640. FKBP1A [Th0:cytosol] -> RPTOR [Th0:cytosol]
641. RPTOR [Th0:cytosol] -> MTOR [Th0:cytosol]
642. Inhibitory action of Lipoxins on pro-inflammatory TNF-alpha signaling [Th0:cytosol] -> Immune response [Th0:cytosol]
643. Ca('2+) [Th0:endoplasmic reticulum] -> Ca('2+) [Th0:cytosol]
644. Chitinase 3L3 [Th0:cytosol] -> Inflammation [Th0:cytosol]
645. IL-15 signaling [Th0:extracellular] -> IL2RG;IL15RA; IL4R;IL2RB [Th0:extracellular]
646. ADAM17 [Th0:extracellular] -> IL2RG;IL15RA; IL4R;IL2RB [Th0:extracellular]

Genes: IFNG, IL12A, IL12B, IL18, IL13, MMP8, IL15, IL6, CXCL8, IL2RG, IL15RA, IL4R, IL2RB, ADAM17, IL18R1, IL10, EBI3, IL27, IL2, IL4, IL1A, CD28, CD247, CD3D, CD3E, CD3G, CD80, CD86, LAT, TRAC, TRAJ18, TRAV24, TRB, TRBV11-1, TRBV11-2, TRBV11-3, TRBV17, IFNGR1, IFNGR2, IL12RB2, IL12RB1, IL13RA1, IL13RA2, GRB2, IL18RAP, IL27RA, IL6R, IL6ST, ADAM10, IL1R1, IL1RAP, CD4, HLA-DMA, HLA-DMB, HLA-DOA, HLA-DOB, HLA-DPA1, HLA-DPB1, HLA-DPB2, HLA-DQA1, HLA-DQA2, HLA-DQB1, HLA-DQB2, HLA-DQB3, HLA-DRA, HLA-DRB1, HLA-DRB3, HLA-DRB4, HLA-DRB5, PRKCQ, AKT1, AKT2, AKT3, BAD, GSK3B, CHUK, IKBKB, GRAP2, ITK, PIK3R2, PIK3R1, PIK3R3, ZAP70, CALM1, CALM2, CALM3, PPP3CA, PPP3CB, PPP3CC, FYN, VAV1, LCP2, IKBKG, PLCG1, MAPK10, MAPK8, MAPK9, MAP2K4, MAP3K1, MAP2K7, PAK1, MAPK14, MAPK11, MAPK13, MAPK12, PIK3CB, PIK3CD, PIK3CA, PIP5K1A, PIP5K1B, PIP5K1C, RAC1, PRKCA, PRKCD, AFAP1, SRC, RAPGEF1, RAP1A, CAMK2A, CAMK2B, CAMK2D, CAMK2G, CRKL, MAPK1, MAPK3, FANCC, ICAM1, JAK1, JAK2, CBL, SOCS1, EIF2AK2, CDKN1A, PLCG2, PTK2B, MAP2K6, MAP3K4, PDPK1, PTPN11, GCNT1, TYK2, IL2RA, IRF1, IRF4, STAT5B, STAT5A, PDLIM2, UBB, UBC, PIAS2, PRF1, SOCS3, GADD45G, GADD45B, NOS2, IRAK2, IRAK1, TRAF6, MAP2K3, MAP3K14, CCND3, NFKBIZ, LCK, SPHK2, MTOR, ALOX15, ARG1, CCL17, CCL23, FCER2, COL1A2, CCL11, CCL26, HSD3B1, IGHE, IGHG4, IL1RN, RETNLB, SERPINB3, SERPINB4, PTPN6, SPRR2B, CCL2, FOXJ1, SCGB3A1, PRKCE, ADCY1, SPHK1, SOS1, SOS2, HRAS, RAF1, IRS1, IRS2, MAP2K1, MAP2K2, PRKCZ, MUC5AC, EIF4EBP1, EIF4E, MKNK1, PLCB1, MYB, FKBP1A, RPTOR, GAB2, PTK2, RAC3, SHC1, SYK, TRAF2, AXL, RPS6KB1, RPS6KB2, BCL2, BCL2L1, STAT2, MCL1, CXCL16, SELE, MMP9, VCAM1, BSG, PTGS2, FASLG, FN1, CYBA, IL1B, MYD88, TICAM2, IRAK4, TNF, NCF1, NCF2, TAB1, MAP3K7, TAB2, PIM1, MYC, RPS6KA1, JAK3, NFKBIA, NFKBIB, FES, INPP5D, IGHG1, SOCS5, NFKB1, NFKB2, REL, RELA, RELB, JUND, ELP1, ECSIT, BCL10, UBE2N, MALT1, CARD11, UBE2V2, ITPR1, ITPR2, ITPR3, NFATC2, NFATC1, NFATC4, NFKBIE, BRCA1, STAT1, IRF9, CEBPB, CREBBP, SMAD7, MCM5, EP300, FOS, ATF2, FOSB, JUN, FOSL1, FOSL2, JUNB, STAT4, STAT3, ETV5, TBX21, RUNX3, STAT6, ODC1, ELK1, SP1, GATA3, NR3C1, CEBPD, CREB1, SRF